Classical and alternative pathways of NF-KB signalling are mediated by a variety of receptors and signalling molecules, including TLR, CD30L, CD40L, RANKL, etc
Research progress on the mechanism of common inflammatory pathways in the pathogenesis and development of lymphoma. Aorong Shi, et al. Ann Med. 2024 Mar 15;56(1). PMC10946270, F3

The classical and alternative pathways of NF-KB signalling are mediated by a variety of receptors and signalling molecules, including TLR, CD30L, CD40L, RANKL, etc.; persistent EBV infection can also activate this pathway. In the classical NF-KB pathway, IKB binds to the P50-P65 heterodimer in the cytoplasm, preventing its entry into the nucleus. When receptor activation initiates adaptor proteins and signalling kinase responses, this will lead to activation of the IKB kinase complex(IKK), which phosphorylates IKB and leads to polyubiquitination and proteasomal degradation. This allows P50-P65 to be released into the nucleus to induce gene expression. In the alternative pathway, IKKα is activated by the upstream kinase NF-KB inducible kinase (NIK), which promotes the processing of P100-RelB into P52-RelB. Abnormal activation of the NF-KB pathway in lymphoma: 1. In MALT, CARD11, MALT1 and BCL10 are involved in the formation of the complex CBM, which is essential for the activation of NF-KB. 2. Meanwhile, overexpression of IAP2-MALT1 fusion proteins in MALT is also effective in activating NF-KB

Automatic matches of the figure's words to Homo sapiens gene names (unchecked): BCL10, MYD88, TRAF6, IRAK1, IRAK4, MALT1, CARD11, RELB
